iZ_1308: Transport, Outer Membrane Porin (part 2 of 2)
Organism: Escherichia coli O157:H7 str. EDL933
271 reactions and 8 genes.

136. Hydrogen transport via diffusion (extracellular to periplasm)
   Hydrogen [extracellular space] ⇌ Hydrogen [periplasm]
   Genes: phoE [Z0302] or ompF [Z1276] or Z2333 or ompC [Z3473]
   MetaNetX MNXR100495

137. D-galactonate transport via diffusion (extracellular to periplasm)
   D-Galactonate [extracellular space] ⇌ D-Galactonate [periplasm]
   Genes: phoE [Z0302] or ompF [Z1276] or Z2333 or ompC [Z3473]
   MetaNetX MNXR99961

138. Glutathione transport via diffusion (extracellular to periplasm)
   Reduced glutathione [extracellular space] ⇌ Reduced glutathione [periplasm]
   Genes: phoE [Z0302] or ompF [Z1276] or Z2333 or ompC [Z3473]
   MetaNetX MNXR100449

139. GTP transport via diffusion (extracellular to periplasm)
   GTP [extracellular space] ⇌ GTP [periplasm]
   Genes: phoE [Z0302] or ompF [Z1276] or Z2333 or ompC [Z3473]
   MetaNetX MNXR100462

140. 3-hydroxycinnamic acid transport via diffusion (extracellular to periplasm)
   3-hydroxycinnamic acid [extracellular space] ⇌ 3-hydroxycinnamic acid [periplasm]
   Genes: phoE [Z0302] or ompF [Z1276] or Z2333 or ompC [Z3473]
   MetaNetX MNXR100571

141. D-galactarte transport via diffusion (extracellular to periplasm)
   D-Galactarate [extracellular space] ⇌ D-Galactarate [periplasm]
   Genes: phoE [Z0302] or ompF [Z1276] or Z2333 or ompC [Z3473]
   Rhea 28478, 28480; MetaNetX MNXR99963

142. Mercury (Hg+2) transport via diffusion (extracellular to periplasm)
   Mercury charged 2 [extracellular space] ⇌ Mercury charged 2 [periplasm]
   Genes: phoE [Z0302] or ompF [Z1276] or Z2333 or ompC [Z3473]
   Rhea 32815, 32817; MetaNetX MNXR100625

143. Hypoxanthine transport via diffusion (extracellular to periplasm)
   Hypoxanthine [extracellular space] ⇌ Hypoxanthine [periplasm]
   Genes: phoE [Z0302] or ompF [Z1276] or Z2333 or ompC [Z3473]
   MetaNetX MNXR100749

144. Proton transport via diffusion (extracellular to periplasm)
   H+ [extracellular space] ⇌ H+ [periplasm]
   Genes: ompF [Z1276] or Z2333 or ompC [Z3473] or phoE [Z0302]
   Rhea 34980, 34981; MetaNetX MNXR100765

145. L-histidine transport via diffusion (extracellular to periplasm)
   L-Histidine [extracellular space] ⇌ L-Histidine [periplasm]
   Genes: phoE [Z0302] or ompF [Z1276] or Z2333 or ompC [Z3473]
   MetaNetX MNXR100649

146. L-homoserine transport via diffusion (extracellular to periplasm)
   L-Homoserine [extracellular space] ⇌ L-Homoserine [periplasm]
   Genes: phoE [Z0302] or ompF [Z1276] or Z2333 or ompC [Z3473]
   MetaNetX MNXR100678

147. Galactitol transport via diffusion (extracellular to periplasm)
   Galactitol [extracellular space] ⇌ Galactitol [periplasm]
   Genes: phoE [Z0302] or ompF [Z1276] or Z2333 or ompC [Z3473]
   Rhea 33146, 33144; MetaNetX MNXR100019

148. L-idonate transport via diffusion (extracellular to periplasm)
   L-Idonate [extracellular space] ⇌ L-Idonate [periplasm]
   Genes: phoE [Z0302] or ompF [Z1276] or Z2333 or ompC [Z3473]
   MetaNetX MNXR100804

149. 3-(3-hydroxyphenyl)propionate transport via diffusion (extracellular to periplasm)
   3-(3-hydroxy-phenyl)propionate [extracellular space] ⇌ 3-(3-hydroxy-phenyl)propionate [periplasm]
   Genes: ompF [Z1276] or Z2333 or ompC [Z3473] or phoE [Z0302]
   MetaNetX MNXR100697

150. L-isoleucine transport via diffusion (extracellular to periplasm)
   L-Isoleucine [extracellular space] ⇌ L-Isoleucine [periplasm]
   Genes: phoE [Z0302] or ompF [Z1276] or Z2333 or ompC [Z3473]
   MetaNetX MNXR100824

151. Hexanoate transport via diffusion (extracellular to periplasm)
   Hexanoate (n-C6:0) [extracellular space] ⇌ Hexanoate (n-C6:0) [periplasm]
   Genes: ompC [Z3473] or phoE [Z0302] or ompF [Z1276] or Z2333
   MetaNetX MNXR100750

152. IMP transport via diffusion (extracellular to periplasm)
   IMP [extracellular space] ⇌ IMP [periplasm]
   Genes: phoE [Z0302] or ompF [Z1276] or Z2333 or ompC [Z3473]
   MetaNetX MNXR100831

153. D-galacturonate transport via diffusion (extracellular to periplasm)
   D-Galacturonate [extracellular space] ⇌ D-Galacturonate [periplasm]
   Genes: phoE [Z0302] or ompF [Z1276] or Z2333 or ompC [Z3473]
   MetaNetX MNXR100021

154. Indole transport via diffusion (extracellular to periplasm)
   Indole [extracellular space] ⇌ Indole [periplasm]
   Genes: phoE [Z0302] or ompF [Z1276] or Z2333 or ompC [Z3473]
   MetaNetX MNXR100836

155. Inositol transport via diffusion (extracellular to periplasm)
   Myo-Inositol [extracellular space] ⇌ Myo-Inositol [periplasm]
   Genes: phoE [Z0302] or ompF [Z1276] or Z2333 or ompC [Z3473]
   Rhea 32867, 32869; MetaNetX MNXR100848

156. Potassium transport via diffusion (extracellular to periplasm)
   Potassium [extracellular space] ⇌ Potassium [periplasm]
   Genes: phoE [Z0302] or ompF [Z1276] or Z2333 or ompC [Z3473]
   Rhea 29463, 29464; MetaNetX MNXR100950

157. D-galactose transport via diffusion (extracellular to periplasm)
   D-Galactose [extracellular space] ⇌ D-Galactose [periplasm]
   Genes: phoE [Z0302] or ompF [Z1276] or Z2333 or ompC [Z3473]
   Rhea 34918, 34917; MetaNetX MNXR100025

158. L-lactate transport via diffusion (extracellular to periplasm)
   L-Lactate [extracellular space] ⇌ L-Lactate [periplasm]
   Genes: ompF [Z1276] or Z2333 or ompC [Z3473] or phoE [Z0302]
   Rhea 34989, 34988; MetaNetX MNXR100999

159. Isethionate transport via diffusion (extracellular to periplasm)
   Isethionic acid [extracellular space] ⇌ Isethionic acid [periplasm]
   Genes: phoE [Z0302] or ompF [Z1276] or Z2333 or ompC [Z3473]
   MetaNetX MNXR100881

160. L-alanyl-D-glutamate transport via diffusion (extracellular to periplasm)
   L-alanine-D-glutamate [extracellular space] ⇌ L-alanine-D-glutamate [periplasm]
   Genes: ompC [Z3473] or Z2333 or phoE [Z0302] or ompF [Z1276]
   Rhea 35127, 35128; MetaNetX MNXR101003

161. L-alanyl-L-glutamate transport via diffusion (extracellular to periplasm)
   L-alanine-L-glutamate [extracellular space] ⇌ L-alanine-L-glutamate [periplasm]
   Genes: ompC [Z3473] or Z2333 or phoE [Z0302] or ompF [Z1276]
   Rhea 35136, 35137; MetaNetX MNXR101005

162. D-glucosamine 6-phosphate transport via diffusion (extracellular to periplasm)
   D-Glucosamine 6-phosphate [extracellular space] ⇌ D-Glucosamine 6-phosphate [periplasm]
   Genes: phoE [Z0302] or ompF [Z1276] or Z2333 or ompC [Z3473]
   MetaNetX MNXR100031

163. Lactose transport via diffusion (extracellular to periplasm)
   Lactose [extracellular space] ⇌ Lactose [periplasm]
   Genes: phoE [Z0302] or ompF [Z1276] or Z2333 or ompC [Z3473]
   MetaNetX MNXR101027

164. D-glucosamine transport via diffusion (extracellular to periplasm)
   D-Glucosamine [extracellular space] ⇌ D-Glucosamine [periplasm]
   Genes: phoE [Z0302] or ompF [Z1276] or Z2333 or ompC [Z3473]
   MetaNetX MNXR100035

165. L-leucine transport via diffusion (extracellular to periplasm)
   L-Leucine [extracellular space] ⇌ L-Leucine [periplasm]
   Genes: phoE [Z0302] or ompF [Z1276] or Z2333 or ompC [Z3473]
   MetaNetX MNXR101057

166. Lipoate transport via diffusion (extracellular to periplasm)
   Lipoate [extracellular space] ⇌ Lipoate [periplasm]
   Genes: Z2333 or ompC [Z3473] or ompF [Z1276] or phoE [Z0302]
   Rhea 29755, 29758; MetaNetX MNXR101092

167. Gamma-butyrobetaine transport via diffusion (extracellular to periplasm)
   Gamma-butyrobetaine [extracellular space] ⇌ Gamma-butyrobetaine [periplasm]
   Genes: phoE [Z0302] or ompF [Z1276] or Z2333 or ompC [Z3473]
   Rhea 32838, 32837; MetaNetX MNXR100053

168. L-lysine transport via diffusion (extracellular to periplasm)
   L-Lysine [extracellular space] ⇌ L-Lysine [periplasm]
   Genes: phoE [Z0302] or ompF [Z1276] or Z2333 or ompC [Z3473]
   MetaNetX MNXR101269

169. Malate transport via diffusion (extracellular to periplasm)
   L-Malate [extracellular space] ⇌ L-Malate [periplasm]
   Genes: phoE [Z0302] or ompF [Z1276] or Z2333 or ompC [Z3473]
   MetaNetX MNXR101367

170. L-Lyxose transport via diffusion (extracellular to periplasm)
   L-Lyxose [extracellular space] ⇌ L-Lyxose [periplasm]
   Genes: phoE [Z0302] or ompF [Z1276] or Z2333 or ompC [Z3473]
   MetaNetX MNXR101272

171. Mannose 6-phosphate transport via diffusion (extracellular to periplasm)
   D-Mannose 6-phosphate [extracellular space] ⇌ D-Mannose 6-phosphate [periplasm]
   Genes: phoE [Z0302] or ompF [Z1276] or Z2333 or ompC [Z3473]
   MetaNetX MNXR101385

172. 2-O-alpha-mannosyl-D-glycerate transport via diffusion (extracellular to periplasm)
   2(alpha-D-Mannosyl)-D-glycerate [extracellular space] ⇌ 2(alpha-D-Mannosyl)-D-glycerate [periplasm]
   Genes: phoE [Z0302] or ompF [Z1276] or Z2333 or ompC [Z3473]
   MetaNetX MNXR101395

173. GDP transport via diffusion (extracellular to periplasm)
   GDP [extracellular space] ⇌ GDP [periplasm]
   Genes: Z2333 or ompC [Z3473] or ompF [Z1276] or phoE [Z0302]
   MetaNetX MNXR100096

174. D-mannose transport via diffusion (extracellular to periplasm)
   D-Mannose [extracellular space] ⇌ D-Mannose [periplasm]
   Genes: phoE [Z0302] or ompF [Z1276] or Z2333 or ompC [Z3473]
   MetaNetX MNXR101402

175. D-Malate transport via diffusion (extracellular to periplasm)
   D-Malate [extracellular space] ⇌ D-Malate [periplasm]
   Genes: ompC [Z3473] or Z2333 or phoE [Z0302] or ompF [Z1276]
   MetaNetX MNXR101341

176. L-methionine transport via diffusion (extracellular to periplasm)
   L-Methionine [extracellular space] ⇌ L-Methionine [periplasm]
   Genes: phoE [Z0302] or ompF [Z1276] or Z2333 or ompC [Z3473]
   MetaNetX MNXR101493

177. Magnesium (Mg+2) transport via diffusion (extracellular to periplasm)
   Magnesium [extracellular space] ⇌ Magnesium [periplasm]
   Genes: phoE [Z0302] or ompF [Z1276] or Z2333 or ompC [Z3473]
   Rhea 29827, 29828; MetaNetX MNXR101507

178. Minocycline transport via diffusion (extracellular to periplasm)
   Minocycline [extracellular space] ⇌ Minocycline [periplasm]
   Genes: Z2333 or ompC [Z3473] or ompF [Z1276] or phoE [Z0302]
   Rhea 35168, 35167; MetaNetX MNXR101582

179. Melibiose transport via diffusion (extracellular to periplasm)
   Melibiose [extracellular space] ⇌ Melibiose [periplasm]
   Genes: phoE [Z0302] or ompF [Z1276] or Z2333 or ompC [Z3473]
   MetaNetX MNXR138589

180. Methanol transport via diffusion (extracellular to periplasm)
   Methanol [extracellular space] ⇌ Methanol [periplasm]
   Genes: Z2333 or ompF [Z1276] or ompC [Z3473] or phoE [Z0302]
   Rhea 34873, 34872; MetaNetX MNXR101464

181. D-methionine transport via diffusion (extracellular to periplasm)
   D-Methionine [extracellular space] ⇌ D-Methionine [periplasm]
   Genes: phoE [Z0302] or ompF [Z1276] or Z2333 or ompC [Z3473]
   Rhea 34913, 34912; MetaNetX MNXR101473

182. L-methionine S-oxide diffusion (extracellular)
   L-Methionine Sulfoxide [extracellular space] ⇌ L-Methionine Sulfoxide [periplasm]
   Genes: phoE [Z0302] or ompF [Z1276] or Z2333 or ompC [Z3473]
   MetaNetX MNXR101483

183. L-methionine R-oxide diffusion (extracellular)
   L-methionine-R-sulfoxide [extracellular space] ⇌ L-methionine-R-sulfoxide [periplasm]
   Genes: phoE [Z0302] or ompF [Z1276] or Z2333 or ompC [Z3473]
   MetaNetX MNXR138593

184. S-methyl-L-methionine transport via diffusion (extracellular to periplasm)
   S-Methyl-L-methionine [extracellular space] ⇌ S-Methyl-L-methionine [periplasm]
   Genes: phoE [Z0302] or ompF [Z1276] or Z2333 or ompC [Z3473]
   MetaNetX MNXR101659

185. Nitrate transport via diffusion (extracellular to periplasm)
   Nitrate [extracellular space] ⇌ Nitrate [periplasm]
   Genes: Z2333 or phoE [Z0302] or ompF [Z1276] or ompC [Z3473]
   Rhea 34924, 34926; MetaNetX MNXR101992

186. Mannitol transport via diffusion (extracellular to periplasm)
   D-Mannitol [extracellular space] ⇌ D-Mannitol [periplasm]
   Genes: phoE [Z0302] or ompF [Z1276] or Z2333 or ompC [Z3473]
   MetaNetX MNXR101678

187. Manganese (Mn+2) transport via diffusion (extracellular to periplasm)
   Manganese [extracellular space] ⇌ Manganese [periplasm]
   Genes: phoE [Z0302] or ompF [Z1276] or Z2333 or ompC [Z3473]
   Rhea 28702, 28699; MetaNetX MNXR101670

188. Nitrious oxide transport via diffusion (extracellular to periplasm)
   Nitrous oxide [extracellular space] ⇌ Nitrous oxide [periplasm]
   Genes: phoE [Z0302] or ompF [Z1276] or Z2333 or ompC [Z3473]
   MetaNetX MNXR101797

189. Nitric oxide transport via diffusion (extracellular to periplasm)
   Nitric oxide [extracellular space] ⇌ Nitric oxide [periplasm]
   Genes: phoE [Z0302] or ompF [Z1276] or Z2333 or ompC [Z3473]
   MetaNetX MNXR101998

190. Molybdate transport via diffusion (extracellular to periplasm)
   Molybdate [extracellular space] ⇌ Molybdate [periplasm]
   Genes: phoE [Z0302] or ompF [Z1276] or Z2333 or ompC [Z3473]
   Rhea 34909, 34907; MetaNetX MNXR101690

191. Nicotinic acid transport via diffusion (extracellular to periplasm)
   Nicotinate [extracellular space] ⇌ Nicotinate [periplasm]
   Genes: phoE [Z0302] or ompF [Z1276] or Z2333 or ompC [Z3473]
   MetaNetX MNXR101808

192. Methanesulfonate transport via diffusion (extracellular to periplasm)
   Methanesulfonate [extracellular space] ⇌ Methanesulfonate [periplasm]
   Genes: phoE [Z0302] or ompF [Z1276] or Z2333 or ompC [Z3473]
   MetaNetX MNXR101742

193. Superoxide anion transport via diffusion (extracellular to periplasm)
   Superoxide anion [extracellular space] ⇌ Superoxide anion [periplasm]
   Genes: Z2333 or ompC [Z3473] or phoE [Z0302] or ompF [Z1276]
   MetaNetX MNXR102089

194. Oxygen transport via diffusion (extracellular to periplasm)
   O2 [extracellular space] ⇌ O2 [periplasm]
   Genes: phoE [Z0302] or ompF [Z1276] or Z2333 or ompC [Z3473]
   MetaNetX MNXR102090

195. Octanoate transport via diffusion (extracellular to periplasm)
   Octanoate (n-C8:0) [extracellular space] ⇌ Octanoate (n-C8:0) [periplasm]
   Genes: phoE [Z0302] or ompF [Z1276] or Z2333 or ompC [Z3473]
   Rhea 29761, 29762; MetaNetX MNXR99126

196. Ornithine transport via diffusion (extracellular to periplasm)
   Ornithine [extracellular space] ⇌ Ornithine [periplasm]
   Genes: phoE [Z0302] or ompF [Z1276] or Z2333 or ompC [Z3473]
   MetaNetX MNXR102223

197. Orotate transport via diffusion (extracellular to periplasm)
   Orotate [extracellular space] ⇌ Orotate [periplasm]
   Genes: ompC [Z3473] or Z2333 or ompF [Z1276] or phoE [Z0302]
   MetaNetX MNXR102230

198. Phenethylacetaldehyde transport via diffusion (extracellular to periplasm)
   Phenylacetaldehyde [extracellular space] ⇌ Phenylacetaldehyde [periplasm]
   Genes: phoE [Z0302] or ompF [Z1276] or Z2333 or ompC [Z3473]
   MetaNetX MNXR102312

199. Phenethylamine transport via diffusion (extracellular to periplasm)
   Phenethylamine [extracellular space] ⇌ Phenethylamine [periplasm]
   Genes: phoE [Z0302] or ompF [Z1276] or Z2333 or ompC [Z3473]
   Rhea 29745, 29744; MetaNetX MNXR102462

200. L-phenylalanine transport via diffusion (extracellular to periplasm)
   L-Phenylalanine [extracellular space] ⇌ L-Phenylalanine [periplasm]
   Genes: phoE [Z0302] or ompF [Z1276] or Z2333 or ompC [Z3473]
   Rhea 27952, 27951; MetaNetX MNXR102637

201. Phosphate transport via diffusion (extracellular to periplasm)
   Phosphate [extracellular space] ⇌ Phosphate [periplasm]
   Genes: phoE [Z0302] or ompF [Z1276] or Z2333 or ompC [Z3473]
   Rhea 32824, 32826; MetaNetX MNXR102871

202. Sodium transport via diffusion (extracellular to periplasm)
   Sodium [extracellular space] ⇌ Sodium [periplasm]
   Genes: phoE [Z0302] or ompF [Z1276] or Z2333 or ompC [Z3473]
   Rhea 34963, 34966; MetaNetX MNXR101804

203. Propanal transport via diffusion (extracellular to periplasm)
   Propanal [extracellular space] ⇌ Propanal [periplasm]
   Genes: phoE [Z0302] or ompF [Z1276] or Z2333 or ompC [Z3473]
   MetaNetX MNXR103071

204. Propionate transport via diffusion
   Propionate (n-C3:0) [extracellular space] ⇌ Propionate (n-C3:0) [periplasm]
   Genes: Z2333 or ompF [Z1276] or ompC [Z3473] or phoE [Z0302]
   MetaNetX MNXR103094

205. 3-phenylpropionate transport via diffusion (extracellular to periplasm)
   Phenylpropanoate [extracellular space] ⇌ Phenylpropanoate [periplasm]
   Genes: phoE [Z0302] or ompF [Z1276] or Z2333 or ompC [Z3473]
   Rhea 29748, 29750; MetaNetX MNXR103136

206. Pantothenate transport via diffusion (extracellular to periplasm)
   (R)-Pantothenate [extracellular space] ⇌ (R)-Pantothenate [periplasm]
   Genes: phoE [Z0302] or ompF [Z1276] or Z2333 or ompC [Z3473]
   Rhea 34978, 34975; MetaNetX MNXR103051

207. Phosphonate transport via diffusion (extracellular to periplasm)
   Phosphonate [extracellular space] ⇌ Phosphonate [periplasm]
   Genes: phoE [Z0302] or ompF [Z1276] or Z2333 or ompC [Z3473]
   MetaNetX MNXR103151

208. Ammonia transport via diffusion (extracellular to periplasm)
   Ammonium [extracellular space] ⇌ Ammonium [periplasm]
   Genes: phoE [Z0302] or ompF [Z1276] or Z2333 or ompC [Z3473]
   Rhea 28749, 28748; MetaNetX MNXR101950

209. L-Prolinylglycine transport via diffusion (extracellular to periplasm)
   L-Prolinylglycine [extracellular space] ⇌ L-Prolinylglycine [periplasm]
   Genes: phoE [Z0302] or ompF [Z1276] or Z2333 or ompC [Z3473]
   MetaNetX MNXR103191

210. L-proline transport via diffusion (extracellular to periplasm)
   L-Proline [extracellular space] ⇌ L-Proline [periplasm]
   Genes: Z2333 or ompC [Z3473] or phoE [Z0302] or ompF [Z1276]
   MetaNetX MNXR103213

211. Putrescine transport via diffusion (extracellular to periplasm)
   Putrescine [extracellular space] ⇌ Putrescine [periplasm]
   Genes: phoE [Z0302] or ompF [Z1276] or Z2333 or ompC [Z3473]
   MetaNetX MNXR103339

212. Psicoselysine transporter via diffusion (extracellular)
   Psicoselysine [extracellular space] ⇌ Psicoselysine [periplasm]
   Genes: ompC [Z3473] or Z2333 or phoE [Z0302] or ompF [Z1276]
   Rhea 28450, 28453; MetaNetX MNXR103228

213. Nickel transport via diffusion (extracellular to periplasm)
   Nickel [extracellular space] ⇌ Nickel [periplasm]
   Genes: phoE [Z0302] or ompF [Z1276] or Z2333 or ompC [Z3473]
   Rhea 29833, 29831; MetaNetX MNXR101958

214. Pyridoxamine transport via diffusion (extracellular)
   Pyridoxamine [extracellular space] ⇌ Pyridoxamine [periplasm]
   Genes: ompC [Z3473] or ompF [Z1276] or Z2333 or phoE [Z0302]
   Rhea 28468, 28467; MetaNetX MNXR103358

215. Pyridoxine transport via diffusion (extracellular)
   Pyridoxine [extracellular space] ⇌ Pyridoxine [periplasm]
   Genes: ompC [Z3473] or ompF [Z1276] or Z2333 or phoE [Z0302]
   Rhea 28472, 28470; MetaNetX MNXR103364

216. Pyridoxal transport via diffusion (extracellular)
   Pyridoxal [extracellular space] ⇌ Pyridoxal [periplasm]
   Genes: ompC [Z3473] or ompF [Z1276] or Z2333 or phoE [Z0302]
   Rhea 28462, 28465; MetaNetX MNXR103370

217. Phospho-L-serine transport via diffusion (extracellular to periplasm)
   O-Phospho-L-serine [extracellular space] ⇌ O-Phospho-L-serine [periplasm]
   Genes: phoE [Z0302] or ompF [Z1276] or Z2333 or ompC [Z3473]
   MetaNetX MNXR103246

218. Pyruvate transport via diffusion (extracellular to periplasm)
   Pyruvate [extracellular space] ⇌ Pyruvate [periplasm]
   Genes: phoE [Z0302] or ompF [Z1276] or Z2333 or ompC [Z3473]
   MetaNetX MNXR103384

219. Quinate transport via diffusion (extracellular to periplasm)
   Quinate [extracellular space] ⇌ Quinate [periplasm]
   Genes: ompC [Z3473] or Z2333 or phoE [Z0302] or ompF [Z1276]
   Rhea 35197, 35195; MetaNetX MNXR103397

220. Ribose 5-phosphate transport via diffusion (extracellular to periplasm)
   Alpha-D-Ribose 5-phosphate [extracellular space] ⇌ Alpha-D-Ribose 5-phosphate [periplasm]
   Genes: phoE [Z0302] or ompF [Z1276] or Z2333 or ompC [Z3473]
   MetaNetX MNXR103411

221. NMN transport via diffusion (extracellular to periplasm)
   NMN [extracellular space] ⇌ NMN [periplasm]
   Genes: phoE [Z0302] or ompF [Z1276] or Z2333 or ompC [Z3473]
   Rhea 28485, 28483; MetaNetX MNXR101972

222. Ribose transport via diffusion (extracellular to periplasm)
   D-Ribose [extracellular space] ⇌ D-Ribose [periplasm]
   Genes: phoE [Z0302] or ompF [Z1276] or Z2333 or ompC [Z3473]
   MetaNetX MNXR104036

223. L-rhamnose transport via diffusion (extracellular to periplasm)
   L-Rhamnose [extracellular space] ⇌ L-Rhamnose [periplasm]
   Genes: ompC [Z3473] or phoE [Z0302] or ompF [Z1276] or Z2333
   Rhea 34995, 34998; MetaNetX MNXR104042

224. D-sorbitol transport via diffusion (extracellular to periplasm)
   D-Sorbitol [extracellular space] ⇌ D-Sorbitol [periplasm]
   Genes: phoE [Z0302] or ompF [Z1276] or Z2333 or ompC [Z3473]
   MetaNetX MNXR104288

225. Nitrite transport via diffusion (extracellular to periplasm)
   Nitrite [extracellular space] ⇌ Nitrite [periplasm]
   Genes: phoE [Z0302] or ompF [Z1276] or Z2333 or ompC [Z3473]
   Rhea 28983, 28986; MetaNetX MNXR101912

226. Shikimate transport via diffusion (extracellular to periplasm)
   Shikimate [extracellular space] ⇌ Shikimate [periplasm]
   Genes: phoE [Z0302] or ompF [Z1276] or Z2333 or ompC [Z3473]
   MetaNetX MNXR104394

227. Selenite transport via diffusion (extracellular to periplasm)
   Selenite [extracellular space] ⇌ Selenite [periplasm]
   Genes: Z2333 or ompF [Z1276] or ompC [Z3473] or phoE [Z0302]
   Rhea 34894, 34891; MetaNetX MNXR104325

228. SO2 transport via diffusion (extracellular to periplasm)
   Sulfur dioxide [extracellular space] ⇌ Sulfur dioxide [periplasm]
   Genes: phoE [Z0302] or ompF [Z1276] or Z2333 or ompC [Z3473]
   MetaNetX MNXR104456

229. Selenate transport via diffusion (extracellular to periplasm)
   Selenate [extracellular space] ⇌ Selenate [periplasm]
   Genes: Z2333 or ompF [Z1276] or ompC [Z3473] or phoE [Z0302]
   Rhea 34889, 34887; MetaNetX MNXR104327

230. Sulfite transport via diffusion (extracellular to periplasm)
   Sulfite [extracellular space] ⇌ Sulfite [periplasm]
   Genes: phoE [Z0302] or ompF [Z1276] or Z2333 or ompC [Z3473]
   MetaNetX MNXR104460

231. Sulfate transport via diffusion (extracellular to periplasm)
   Sulfate [extracellular space] ⇌ Sulfate [periplasm]
   Genes: phoE [Z0302] or ompF [Z1276] or Z2333 or ompC [Z3473]
   Rhea 34983, 34984; MetaNetX MNXR104469

232. Taurine transport via diffusion (extracellular to periplasm)
   Taurine [extracellular space] ⇌ Taurine [periplasm]
   Genes: phoE [Z0302] or ompF [Z1276] or Z2333 or ompC [Z3473]
   MetaNetX MNXR104733

233. Spermidine transport via diffusion (extracellular to periplasm)
   Spermidine [extracellular space] ⇌ Spermidine [periplasm]
   Genes: phoE [Z0302] or ompF [Z1276] or Z2333 or ompC [Z3473]
   Rhea 35040, 35039; MetaNetX MNXR104495

234. L-serine transport via diffusion (extracellular to periplasm)
   L-Serine [extracellular space] ⇌ L-Serine [periplasm]
   Genes: phoE [Z0302] or ompF [Z1276] or Z2333 or ompC [Z3473]
   Rhea 35033, 35034; MetaNetX MNXR104354

235. Thiocyanate transport via diffusion (extracellular to periplasm)
   Thiocyanate [extracellular space] ⇌ Thiocyanate [periplasm]
   Genes: phoE [Z0302] or ompF [Z1276] or Z2333 or ompC [Z3473]
   MetaNetX MNXR104749

236. L-tryptophan transport via diffusion (extracellular to periplasm)
   L-Tryptophan [extracellular space] ⇌ L-Tryptophan [periplasm]
   Genes: phoE [Z0302] or ompF [Z1276] or Z2333 or ompC [Z3473]
   MetaNetX MNXR104949

237. Succinate transport via diffusion (extracellular to periplasm)
   Succinate [extracellular space] ⇌ Succinate [periplasm]
   Genes: phoE [Z0302] or ompF [Z1276] or Z2333 or ompC [Z3473]
   MetaNetX MNXR104619

238. Thiosulfate transport via diffusion (extracellular to periplasm)
   Thiosulfate [extracellular space] ⇌ Thiosulfate [periplasm]
   Genes: phoE [Z0302] or ompF [Z1276] or Z2333 or ompC [Z3473]
   Rhea 32808, 32810; MetaNetX MNXR104966

239. Sucrose transport transport via diffusion (extracellular to periplasm)
   Sucrose [extracellular space] ⇌ Sucrose [periplasm]
   Genes: phoE [Z0302] or ompF [Z1276] or Z2333 or ompC [Z3473]
   MetaNetX MNXR104641

240. Tetracycline transport via diffusion (extracellular to periplasm)
   Tetracycline [extracellular space] ⇌ Tetracycline [periplasm]
   Genes: Z2333 or ompC [Z3473] or ompF [Z1276] or phoE [Z0302]
   Rhea 35242, 35240; MetaNetX MNXR104976

241. Tungstate transport via diffusion (extracellular to periplasm)
   Tungstate [extracellular space] ⇌ Tungstate [periplasm]
   Genes: ompC [Z3473] or Z2333 or phoE [Z0302] or ompF [Z1276]
   Rhea 32842, 32841; MetaNetX MNXR104979

242. Tyramine transport via diffusion (extracellular to periplasm)
   Tyramine [extracellular space] ⇌ Tyramine [periplasm]
   Genes: phoE [Z0302] or ompF [Z1276] or Z2333 or ompC [Z3473]
   MetaNetX MNXR104985

243. Sulfoaceate transport via diffusion (extracellular to periplasm)
   Sulfoacetate [extracellular space] ⇌ Sulfoacetate [periplasm]
   Genes: Z2333 or ompC [Z3473] or phoE [Z0302] or ompF [Z1276]
   MetaNetX MNXR104646

244. Phopho-L-tyrosine transport via diffusion (extracellular to periplasm)
   Phosphotyrosine [extracellular space] ⇌ Phosphotyrosine [periplasm]
   Genes: ompC [Z3473] or phoE [Z0302] or ompF [Z1276] or Z2333
   MetaNetX MNXR104999

245. D-tartrate transport via diffusion (extracellular to periplasm)
   D-tartrate [extracellular space] ⇌ D-tartrate [periplasm]
   Genes: Z2333 or ompC [Z3473] or phoE [Z0302] or ompF [Z1276]
   Rhea 35199, 35200; MetaNetX MNXR104722

246. L-tyrosine transport via diffusion (extracellular to periplasm)
   L-Tyrosine [extracellular space] ⇌ L-Tyrosine [periplasm]
   Genes: phoE [Z0302] or ompF [Z1276] or Z2333 or ompC [Z3473]
   MetaNetX MNXR105002

247. Tartrate transport via diffusion (extracellular to periplasm)
   L-tartrate [extracellular space] ⇌ L-tartrate [periplasm]
   Genes: phoE [Z0302] or ompF [Z1276] or Z2333 or ompC [Z3473]
   MetaNetX MNXR104724

248. UDP-N-acetyl-D-glucosamine transport via diffusion (extracellular to periplasm)
   UDP-N-acetyl-D-glucosamine [extracellular space] ⇌ UDP-N-acetyl-D-glucosamine [periplasm]
   Genes: phoE [Z0302] or ompF [Z1276] or Z2333 or ompC [Z3473]
   MetaNetX MNXR105021

249. UMP transport via diffusion (extracellular to periplasm)
   UMP [extracellular space] ⇌ UMP [periplasm]
   Genes: ompF [Z1276] or Z2333 or ompC [Z3473] or phoE [Z0302]
   Rhea 27927, 27929; MetaNetX MNXR105127

250. UDP-N-acetyl-D-galactosamine transport via diffusion (extracellular to periplasm)
   UDP-N-acetyl-D-galactosamine [extracellular space] ⇌ UDP-N-acetyl-D-galactosamine [periplasm]
   Genes: phoE [Z0302] or ompF [Z1276] or Z2333 or ompC [Z3473]
   MetaNetX MNXR105046

251. Uracil transport via diffusion (extracellular to periplasm)
   Uracil [extracellular space] ⇌ Uracil [periplasm]
   Genes: phoE [Z0302] or ompF [Z1276] or Z2333 or ompC [Z3473]
   Rhea 27320, 28622; MetaNetX MNXR105147

252. Urea transport via diffusion (extracellular to periplasm)
   Urea [extracellular space] ⇌ Urea [periplasm]
   Genes: phoE [Z0302] or ompF [Z1276] or Z2333 or ompC [Z3473]
   Rhea 32802, 32799; MetaNetX MNXR105156

253. UDPgalactose transport via diffusion (extracellular to periplasm)
   UDPgalactose [extracellular space] ⇌ UDPgalactose [periplasm]
   Genes: phoE [Z0302] or ompF [Z1276] or Z2333 or ompC [Z3473]
   MetaNetX MNXR105061

254. UDP-D-glucuronate transport via diffusion (extracellular to periplasm)
   UDP-D-glucuronate [extracellular space] ⇌ UDP-D-glucuronate [periplasm]
   Genes: phoE [Z0302] or ompF [Z1276] or Z2333 or ompC [Z3473]
   MetaNetX MNXR105066

255. UDPglucose transport via diffusion (extracellular to periplasm)
   UDPglucose [extracellular space] ⇌ UDPglucose [periplasm]
   Genes: phoE [Z0302] or ompF [Z1276] or Z2333 or ompC [Z3473]
   MetaNetX MNXR143086

256. L-valine transport via diffusion (extracellular to periplasm)
   L-Valine [extracellular space] ⇌ L-Valine [periplasm]
   Genes: phoE [Z0302] or ompF [Z1276] or Z2333 or ompC [Z3473]
   Rhea 29706, 29703; MetaNetX MNXR105190

257. Xanthine transport via diffusion (extracellular to periplasm)
   Xanthine [extracellular space] ⇌ Xanthine [periplasm]
   Genes: phoE [Z0302] or ompF [Z1276] or Z2333 or ompC [Z3473]
   MetaNetX MNXR105226

258. Thymidine transport via diffusion (extracellular to periplasm)
   Thymidine [extracellular space] ⇌ Thymidine [periplasm]
   Genes: phoE [Z0302] or ompF [Z1276] or Z2333 or ompC [Z3473]
   MetaNetX MNXR104821

259. XMP transport via diffusion (extracellular to periplasm)
   Xanthosine 5'-phosphate [extracellular space] ⇌ Xanthosine 5'-phosphate [periplasm]
   Genes: phoE [Z0302] or ompF [Z1276] or Z2333 or ompC [Z3473]
   MetaNetX MNXR105231

260. Xanthosine transport via diffusion (extracellular to periplasm)
   Xanthosine [extracellular space] ⇌ Xanthosine [periplasm]
   Genes: phoE [Z0302] or ompF [Z1276] or Z2333 or ompC [Z3473]
   MetaNetX MNXR105247

261. Thiamine transport via diffusion (extracellular to periplasm)
   Thiamin [extracellular space] ⇌ Thiamin [periplasm]
   Genes: phoE [Z0302] or ompF [Z1276] or Z2333 or ompC [Z3473]
   MetaNetX MNXR131128

262. L-xylulose transport via diffusion (extracellular to periplasm)
   L-Xylulose [extracellular space] ⇌ L-Xylulose [periplasm]
   Genes: phoE [Z0302] or ompF [Z1276] or Z2333 or ompC [Z3473]
   MetaNetX MNXR138931

263. D-xylose transport via diffusion (extracellular to periplasm)
   D-Xylose [extracellular space] ⇌ D-Xylose [periplasm]
   Genes: phoE [Z0302] or ompF [Z1276] or Z2333 or ompC [Z3473]
   MetaNetX MNXR105270

264. Zinc (Zn+2) transport via diffusion (extracellular to periplasm)
   Zinc [extracellular space] ⇌ Zinc [periplasm]
   Genes: phoE [Z0302] or ompF [Z1276] or Z2333 or ompC [Z3473]
   Rhea 29353, 29351; MetaNetX MNXR105280

265. Phospho-L-threonine transport via diffusion (extracellular to periplasm)
   L-Threonine O-3-phosphate [extracellular space] ⇌ L-Threonine O-3-phosphate [periplasm]
   Genes: phoE [Z0302] or ompF [Z1276] or Z2333 or ompC [Z3473]
   MetaNetX MNXR104845

266. L-threonine transport via diffusion (extracellular to periplasm)
   L-Threonine [extracellular space] ⇌ L-Threonine [periplasm]
   Genes: phoE [Z0302] or ompF [Z1276] or Z2333 or ompC [Z3473]
   Rhea 35022, 35020; MetaNetX MNXR104852

267. Thymine transport via diffusion (extracellular to periplasm)
   Thymine [extracellular space] ⇌ Thymine [periplasm]
   Genes: ompF [Z1276] or Z2333 or ompC [Z3473] or phoE [Z0302]
   MetaNetX MNXR104853

268. Trimethylamine N-oxide transport via diffusion (extracellular to periplasm)
   Trimethylamine N-oxide [extracellular space] ⇌ Trimethylamine N-oxide [periplasm]
   Genes: phoE [Z0302] or ompF [Z1276] or Z2333 or ompC [Z3473]
   MetaNetX MNXR104882

269. Trimethylamine transport via diffusion (extracellular to periplasm)
   Trimethylamine [extracellular space] ⇌ Trimethylamine [periplasm]
   Genes: phoE [Z0302] or ompF [Z1276] or Z2333 or ompC [Z3473]
   MetaNetX MNXR104884

270. Trehalose transport via diffusion (extracellular to periplasm)
   Trehalose [extracellular space] ⇌ Trehalose [periplasm]
   Genes: phoE [Z0302] or ompF [Z1276] or Z2333 or ompC [Z3473]
   Rhea 17631, 17632; MetaNetX MNXR104933

271. D-arabinose transport via diffusion (extracellular to periplasm)
   D Arabinose [extracellular space] ⇌ D Arabinose [periplasm]
   Genes: phoE [Z0302] or ompF [Z1276] or Z2334 or ompC [Z3473]
   MetaNetX MNXR95912